hsa-miR-2467-5p
Homo sapiens, miRTarBase

Content: experimentally tested microRNA to target interactions; genes are those of the organism named

Weak evidence from HITS-CLIP, PMID 19536157 (2):
- TAOK1 (TAO kinase 1)
- ZBTB8A (zinc finger and BTB domain containing 8A)

Weak evidence from HITS-CLIP, PMID 23313552 (5):
- CD209 (CD209 molecule)
- HEXIM1 (HEXIM P-TEFb complex subunit 1)
- LIN9 (lin-9 DREAM MuvB core complex component)
- WNK1 (WNK lysine deficient protein kinase 1)
- ZNF33A (zinc finger protein 33A)

Weak evidence from HITS-CLIP, PMID 23706177 (1):
RFC2

Weak evidence from HITS-CLIP, PMID 23824327 (14):
YIPF4, CLSTN1, BAZ2A, OSBPL10, AHR, AFG2A, ARL5A, CD28, RPH3AL, DIAPH1, SNX9, ICAM1, SPRING1, PLCE1

Weak evidence from HITS-CLIP, PMID 27418678 (1):
- CEP126 (centrosomal protein 126)

Weak evidence from PAR-CLIP, PMID 20371350 (6):
DNAH10OS, CCNT1, RGS19, CTTN, DFFA, DGAT2

Weak evidence from PAR-CLIP, PMID 21572407 (3):
KIAA0408, SIGLEC9, SLC24A4

Weak evidence from PAR-CLIP, PMID 22012620 (4):
ZNF81, ARC, TFCP2L1, BLCAP

Weak evidence from PAR-CLIP, PMID 22100165 (9):
ZNF774, ZNF439, CKS1B, GAGE1, ALX1, PLEKHG4B, SSH3, RIMS4, POFUT1

Weak evidence from PAR-CLIP, PMID 22291592 (1):
GRK1

Weak evidence from PAR-CLIP, PMID 23446348 (5):
ACTG1 CSNK2A1 ESPL1 LAPTM4B PYCARD

Weak evidence from PAR-CLIP, PMID 23592263 (19):
- ADM (adrenomedullin)
- ATXN1L (ataxin 1 like)
- B3GNT2 (UDP-GlcNAc:betaGal beta-1,3-N-acetylglucosaminyltransferase 2)
- CRY2 (cryptochrome circadian regulator 2)
- DDN (dendrin)
- DVL3 (dishevelled segment polarity protein 3)
- EGF (epidermal growth factor)
- FAABTP (fatty acid amide binding transmembrane protein)
- FBLIM1 (filamin binding LIM protein 1)
- KIAA1191 (KIAA1191)
- MIMS1 (mitochondrial inner membrane structural 1)
- RFT1 (RFT1 glycolipid translocator homolog)
- SETX (senataxin)
- SMARCD1 (SWI/SNF related BAF chromatin remodeling complex subunit D1)
- STING1 (stimulator of interferon response cGAMP interactor 1)
- TM6SF2 (transmembrane 6 superfamily member 2)
- TMBIM6 (transmembrane BAX inhibitor motif containing 6)
- TSR1 (TSR1 ribosome maturation factor)
- URM1 (ubiquitin related modifier 1)

Weak evidence from PAR-CLIP, PMID 24398324 (1):
- BCL9L (BCL9 like)

Weak evidence from PAR-CLIP, PMID 26701625 (16):
- ARHGDIA (Rho GDP dissociation inhibitor alpha)
- CAPNS1 (calpain small subunit 1)
- EIF1AD (eukaryotic translation initiation factor 1A domain containing)
- H2AX (H2A.X variant histone)
- LMNB2 (lamin B2)
- MSN (moesin)
- NFIC (nuclear factor I C)
- RRAS (RAS related)
- S100A16 (S100 calcium binding protein A16)
- SETD5 (SET domain containing 5)
- SETD7 (SET domain containing 7, histone lysine methyltransferase)
- TOLLIP (toll interacting protein)
- TPPP (tubulin polymerization promoting protein)
- TRAF7 (TNF receptor associated factor 7)
- WDTC1 (WD and tetratricopeptide repeats 1)
- YY1 (YY1 transcription factor)

Weak evidence from PAR-CLIP, PMID 27292025 (2):
- CLDN12 (claudin 12)
- QSOX1 (quiescin sulfhydryl oxidase 1)
